gitoxigenin (cpd46827) in ModelSEED biochemistry

formula C23H34O5, charge 0, mass 390.519; SMILES C[C@]12CC[C@H](O)C[C@H]1CC[C@@H]1[C@@H]2CC[C@]2(C)[C@@H](C3=CC(=O)OC3)[C@@H](O)C[C@]12O; InChIKey PVAMXWLZJKTXFW-VQMOFDJESA-N

MetaCyc CPD-22576

Formed in:
- O2 + Reduced flavin + Cerberigenin <=> H2O + H+ + Flavin + gitoxigenin (rxn57762)
Consumed in:
- UDP-quinovose + gitoxigenin <=> UDP + H+ + gitoxigenin 3-O-beta-D-quinovoside (rxn57232)
- Acetyl-CoA + gitoxigenin <=> CoA + oleandrigenin (rxn60181)